DNA-(apurinic or apyrimidinic site) lyase
Rhea reaction RHEA:66592 (part 1 of 2)

Enzyme classification: EC 4.2.99.18, DNA-(apurinic or apyrimidinic site) lyase
Equation: 2'-deoxyribonucleotide-(2'-deoxyribose 5'-phosphate)-2'-deoxyribonucleotide-DNA = a 3'-end 2'-deoxyribonucleotide-(2,3-dehydro-2,3-deoxyribose 5'-phosphate)-DNA + a 5'-end 5'-phospho-2'-deoxyribonucleoside-DNA + H(+)
Participants:
- 2'-deoxyribonucleotide-(2'-deoxyribose 5'-phosphate)-2'-deoxyribonucleotide-DNA: GENERIC:17067; reactive part a deoxyribonucleotide-(2'-deoxyribose)-deoxyribonucleotide residue (CHEBI:167181)
- a 3'-end 2'-deoxyribonucleotide-(2,3-dehydro-2,3-deoxyribose 5'-phosphate)-DNA: GENERIC:16897; reactive part 3'-end deoxyribonucleotide 2,3-dehydro-2,3-deoxyribose phosphate residue (CHEBI:157695)
- a 5'-end 5'-phospho-2'-deoxyribonucleoside-DNA: GENERIC:13180; reactive part 5'-phosphate 2'-deoxynucleoside residue (CHEBI:136412)
- H(+) [hydron]: CHEBI:15378; formula H, charge 1; SMILES [H+]
Reaction SMILES (left to right): *O[C@H]1C[C@H](*)O[C@@H]1COP(=O)([O-])O[C@H]1C[C@H](O)O[C@@H]1COP(=O)([O-])O[C@H]1C[C@H](*)O[C@@H]1COP(*)(=O)[O-]>>*[C@H]1C[C@H](OP(=O)([O-])OC[C@@H](O)/C=C/C=O)[C@@H](COP(*)(=O)[O-])O1.*O[C@H]1C[C@H](*)O[C@@H]1COP(=O)([O-])[O-].[H+]
Status: approved, chemically balanced.
Gene Ontology function: GO:0140078 class I DNA-(apurinic or apyrimidinic site) endonuclease activity
Cross-references: EcoCyc 4.2.99.18-RXN; MetaCyc 4.2.99.18-RXN

Enzymes curated in Swiss-Prot (619 proteins, 512 organisms):
- Arabidopsis thaliana (Mouse-ear cress): NTH2, Endonuclease III homolog 2, chloroplastic (B9DFZ0; by sequence model); FPG1, Formamidopyrimidine-DNA glycosylase (O80358; experimental; PMID:22789755); OGG1, N-glycosylase/DNA lyase OGG1 (Q9FNY7; experimental; PMID:11361340, PMID:11785940, PMID:12627976); NTH1, Endonuclease III homolog 1, chloroplastic (Q9SIC4; by sequence model); ROS1, DNA glycosylase/AP lyase ROS1 (Q9SJQ6; experimental; PMID:25240767)
- Archaeoglobus fulgidus (strain ATCC 49558 / DSM 4304 / JCM 9628 / NBRC 100126 / VC-16): ogg, 8-oxoguanine DNA glycosylase/AP lyase (O29876; experimental; PMID:11425515)
- Enterobacteria phage T4 (Bacteriophage T4): Endonuclease V (P04418; experimental; PMID:6254991, PMID:8347626)
- Escherichia coli (strain K12): mutM, Formamidopyrimidine-DNA glycosylase (P05523); nth, Endonuclease III (P0AB83; experimental; PMID:2449657); nei, Endonuclease 8 (P50465)
- Homo sapiens (Human): OGG1, N-glycosylase/DNA lyase (O15527); POLB, DNA polymerase beta (P06746; experimental; PMID:9614142); XRCC6, DNA repair protein Ku70 (P12956; physiological direction left-to-right; experimental; PMID:20383123); XRCC5, DNA repair protein Ku80 (P13010; physiological direction left-to-right; experimental; PMID:20383123); RPS3, Small ribosomal subunit protein uS3 (P23396; experimental; PMID:7775413); NTHL1, Endonuclease III-like protein 1 (P78549; experimental; PMID:11287425, PMID:12140329, PMID:12144783, PMID:9927729); ALKBH1, Nucleic acid dioxygenase ALKBH1 (Q13686; curator inference; PMID:19959401); NEIL3, Endonuclease 8-like 3 (Q8TAT5; experimental; PMID:22569481); NEIL2, Endonuclease 8-like 2 (Q969S2; by sequence model); NEIL1, Endonuclease 8-like 1 (Q96FI4; by sequence model)
- Methanocaldococcus jannaschii (strain ATCC 43067 / DSM 2661 / JAL-1 / JCM 10045 / NBRC 100440) (Methanococcus jannaschii): nth, Endonuclease III (Q58030; by sequence model); ogg, 8-oxoguanine DNA glycosylase/AP lyase (Q58134; experimental; PMID:10521423, PMID:19446526)
- Methanothermobacter thermautotrophicus (strain ATCC 29096 / DSM 1053 / JCM 10044 / NBRC 100330 / Delta H) (Methanobacterium thermoautotrophicum): MTH_212, DNA uridine endonuclease (O26314; experimental; PMID:15725624, PMID:17012282); MTH_1342, Probable N-glycosylase/DNA lyase (O27397)
- Mus musculus (Mouse): Ogg1, N-glycosylase/DNA lyase (O08760); Nthl1, Endonuclease III-like protein 1 (O35980; by similarity); Alkbh1, Nucleic acid dioxygenase ALKBH1 (P0CB42; by similarity); Xrcc6, DNA repair protein Ku70 (P23475; physiological direction left-to-right; by similarity); Xrcc5, DNA repair protein Ku80 (P27641; physiological direction left-to-right; by similarity); Rps3, Small ribosomal subunit protein uS3 (P62908; experimental; PMID:7775413); Neil2, Endonuclease 8-like 2 (Q6R2P8; by sequence model); Neil3, Endonuclease 8-like 3 (Q8K203; experimental; PMID:20185759, PMID:22065741, PMID:22569481, PMID:23305905, PMID:23313161); Polb, DNA polymerase beta (Q8K409; by similarity); Neil1, Endonuclease 8-like 1 (Q8K4Q6; by sequence model)
- Mycolicibacterium smegmatis (strain ATCC 700084 / mc(2)155) (Mycobacterium smegmatis): nei2, DNA-(apurinic or apyrimidinic site) lyase Nei2 (A0QT90; experimental; PMID:36610794, PMID:39012146); fpg, Formamidopyrimidine-DNA glycosylase (A0QV21; by sequence model)
- Pyrobaculum aerophilum (strain ATCC 51768 / DSM 7523 / JCM 9630 / CIP 104966 / NBRC 100827 / IM2): PAE2237, N-glycosylase/DNA lyase (Q8ZVK6; experimental; PMID:15604455)
- Saccharomyces cerevisiae (strain ATCC 204508 / S288c) (Baker's yeast): NTG1, Endonuclease III homolog 1 (P31378; experimental; PMID:14500818, PMID:20194111, PMID:9545197); OGG1, N-glycosylase/DNA lyase (P53397); NTG2, Endonuclease III homolog 2 (Q08214; experimental; PMID:14500818)
- Schizosaccharomyces pombe (strain 972 / ATCC 24843) (Fission yeast): nth1, Endonuclease III homolog (Q09907; experimental; PMID:9425081)
- Sulfolobus acidocaldarius (strain ATCC 33909 / DSM 639 / JCM 8929 / NBRC 15157 / NCIMB 11770): nth, Endonuclease III (Q4J8R2; experimental; PMID:26148716); ogg, 8-oxoguanine DNA glycosylase/AP lyase (Q4J929; by sequence model)
- Thermoplasma volcanium (strain ATCC 51530 / DSM 4299 / JCM 9571 / NBRC 15438 / GSS1): ogg, 8-oxoguanine DNA glycosylase/AP lyase (Q97CP1; experimental; PMID:27799846)
- Xenopus laevis (African clawed frog): neil3, Endonuclease 8-like 3 (A0A1L8HU22; experimental; PMID:30842657); polb, DNA polymerase beta (O57383; by similarity); rps3-a, Small ribosomal subunit protein uS3A (P02350; by similarity); rps3-b, Small ribosomal subunit protein uS3B (P47835; by similarity); xrcc5.L, DNA repair protein Ku80 (Q6DDS9; physiological direction left-to-right; by similarity)
- Acanthamoeba polyphaga mimivirus (APMV): MIMI_L315, Probable formamidopyrimidine-DNA glycosylase (Q5UQ00; by sequence model)
- Acaryochloris marina (strain MBIC 11017): mutM, Formamidopyrimidine-DNA glycosylase (B0C5D4; by sequence model)
- Acidiphilium cryptum (strain JF-5): mutM, Formamidopyrimidine-DNA glycosylase (A5FZ95; by sequence model)
- Acidithiobacillus ferrooxidans (strain ATCC 23270 / DSM 14882 / CIP 104768 / NCIMB 8455) (Ferrobacillus ferrooxidans (strain ATCC 23270)): mutM, Formamidopyrimidine-DNA glycosylase (B7J8I7; by sequence model)
- Acidithiobacillus ferrooxidans (strain ATCC 53993 / BNL-5-31) (Leptospirillum ferrooxidans (ATCC 53993)): mutM, Formamidopyrimidine-DNA glycosylase (B5ENT6; by sequence model)
- Acidothermus cellulolyticus (strain ATCC 43068 / DSM 8971 / 11B): mutM, Formamidopyrimidine-DNA glycosylase (A0LV85; by sequence model)
- Acidovorax ebreus (strain TPSY) (Diaphorobacter sp. (strain TPSY)): mutM, Formamidopyrimidine-DNA glycosylase (B9ME52; by sequence model)
- Acidovorax sp. (strain JS42): mutM, Formamidopyrimidine-DNA glycosylase (A1W4G6; by sequence model)
- Acinetobacter baumannii (strain SDF): mutM, Formamidopyrimidine-DNA glycosylase (B0VRV3; by sequence model)
- Acinetobacter baylyi (strain ATCC 33305 / BD413 / ADP1): mutM, Formamidopyrimidine-DNA glycosylase (Q6FE90; by sequence model)
- Actinobacillus pleuropneumoniae serotype 3 (strain JL03): mutM, Formamidopyrimidine-DNA glycosylase (B0BU16; by sequence model)
- Actinobacillus pleuropneumoniae serotype 5b (strain L20): mutM, Formamidopyrimidine-DNA glycosylase (A3N3S8; by sequence model)
- Actinobacillus pleuropneumoniae serotype 7 (strain AP76): mutM, Formamidopyrimidine-DNA glycosylase (B3GZD6; by sequence model)
- Actinobacillus succinogenes (strain ATCC 55618 / DSM 22257 / CCUG 43843 / 130Z): mutM, Formamidopyrimidine-DNA glycosylase (A6VKA1; by sequence model)
- Aeromonas hydrophila subsp. hydrophila (strain ATCC 7966 / DSM 30187 / BCRC 13018 / CCUG 14551 / JCM 1027 / KCTC 2358 / NCIMB 9240 / NCTC 8049): mutM, Formamidopyrimidine-DNA glycosylase (A0KEN2; by sequence model)
- Aeromonas salmonicida (strain A449): mutM, Formamidopyrimidine-DNA glycosylase (A4STD1; by sequence model)
- Aeropyrum pernix (strain ATCC 700893 / DSM 11879 / JCM 9820 / NBRC 100138 / K1): APE_0710.1, N-glycosylase/DNA lyase (Q9YE60; by sequence model)
- Afipia carboxidovorans (strain ATCC 49405 / DSM 1227 / KCTC 32145 / OM5) (Oligotropha carboxidovorans): mutM, Formamidopyrimidine-DNA glycosylase (B6JCQ7; by sequence model)
- Agrobacterium fabrum (strain C58 / ATCC 33970) (Agrobacterium tumefaciens (strain C58)): mutM, Formamidopyrimidine-DNA glycosylase (Q8UIH4)
- Albidiferax ferrireducens (strain ATCC BAA-621 / DSM 15236 / T118) (Rhodoferax ferrireducens): mutM, Formamidopyrimidine-DNA glycosylase (Q21XW7; by sequence model)
- Alcanivorax borkumensis (strain ATCC 700651 / DSM 11573 / NCIMB 13689 / SK2): mutM, Formamidopyrimidine-DNA glycosylase (Q0VLB7; by sequence model)
- Aliivibrio fischeri (strain ATCC 700601 / ES114) (Vibrio fischeri): mutM, Formamidopyrimidine-DNA glycosylase (Q5E8M1; by sequence model)
- Aliivibrio fischeri (strain MJ11) (Vibrio fischeri): mutM, Formamidopyrimidine-DNA glycosylase (B5FFG1; by sequence model)
- Alkalilimnicola ehrlichii (strain ATCC BAA-1101 / DSM 17681 / MLHE-1): mutM, Formamidopyrimidine-DNA glycosylase (Q0A598; by sequence model)
- Alteromonas mediterranea (strain DSM 17117 / CIP 110805 / LMG 28347 / Deep ecotype): mutM, Formamidopyrimidine-DNA glycosylase (B4S2C6; by sequence model)
- Ambystoma mexicanum (Axolotl): RPS3, Small ribosomal subunit protein uS3 (P79891; by similarity)
- Aquifex aeolicus (strain VF5): ogg, 8-oxoguanine DNA glycosylase/AP lyase (O66612; by sequence model)
- Aromatoleum aromaticum (strain DSM 19018 / LMG 30748 / EbN1) (Azoarcus sp. (strain EbN1)): mutM, Formamidopyrimidine-DNA glycosylase (Q5P728; by sequence model)
- Aspergillus nidulans (strain FGSC A4 / ATCC 38163 / CBS 112.46 / NRRL 194 / M139) (Emericella nidulans): nth1, Endonuclease III homolog (C8VC05; by sequence model)
- Azorhizobium caulinodans (strain ATCC 43989 / DSM 5975 / JCM 20966 / LMG 6465 / NBRC 14845 / NCIMB 13405 / ORS 571): mutM, Formamidopyrimidine-DNA glycosylase (A8IQM5; by sequence model)
- Bacillus anthracis: mutM, Formamidopyrimidine-DNA glycosylase (Q81L04; by sequence model)
- Bacillus cereus (strain ATCC 10987 / NRS 248): mutM, Formamidopyrimidine-DNA glycosylase (Q72ZF1; by sequence model)
- Bacillus cereus (strain ATCC 14579 / DSM 31 / CCUG 7414 / JCM 2152 / NBRC 15305 / NCIMB 9373 / NCTC 2599 / NRRL B-3711): mutM, Formamidopyrimidine-DNA glycosylase (Q817G5; by sequence model)
- Bacillus cereus (strain ZK / E33L): mutM, Formamidopyrimidine-DNA glycosylase (Q633L1; by sequence model)
- Bacillus licheniformis (strain ATCC 14580 / DSM 13 / JCM 2505 / CCUG 7422 / NBRC 12200 / NCIMB 9375 / NCTC 10341 / NRRL NRS-1264 / Gibson 46): mutM, Formamidopyrimidine-DNA glycosylase (Q65G93; by sequence model)
- Bacillus subtilis (strain 168): mutM, Formamidopyrimidine-DNA glycosylase (O34403); nth, Endonuclease III (P39788; by sequence model)
- Bacillus thuringiensis subsp. konkukian (strain 97-27): mutM, Formamidopyrimidine-DNA glycosylase (Q6HCU5; by sequence model)
- Bartonella bacilliformis (strain ATCC 35685 / KC583 / Herrer 020/F12,63): mutM, Formamidopyrimidine-DNA glycosylase (A1UU20; by sequence model)
- Bartonella henselae (strain ATCC 49882 / DSM 28221 / CCUG 30454 / Houston 1) (Rochalimaea henselae): mutM, Formamidopyrimidine-DNA glycosylase (Q6G4T2; by sequence model)
- Bartonella quintana (strain Toulouse) (Rochalimaea quintana): mutM, Formamidopyrimidine-DNA glycosylase (Q6G0L3; by sequence model)
- Bartonella tribocorum (strain DSM 28219 / CCUG 45778 / CIP 105476 / IBS 506): mutM, Formamidopyrimidine-DNA glycosylase (A9IN26; by sequence model)
- Baumannia cicadellinicola subsp. Homalodisca coagulata: mutM, Formamidopyrimidine-DNA glycosylase (Q1LTS6; by sequence model)
- Bdellovibrio bacteriovorus (strain ATCC 15356 / DSM 50701 / NCIMB 9529 / HD100): mutM, Formamidopyrimidine-DNA glycosylase (Q6ML45; by sequence model)
- Beijerinckia indica subsp. indica (strain ATCC 9039 / DSM 1715 / NCIMB 8712): mutM, Formamidopyrimidine-DNA glycosylase (B2IE81; by sequence model)
- Bordetella avium (strain 197N): mutM, Formamidopyrimidine-DNA glycosylase (Q2KYB7; by sequence model)
- Bordetella parapertussis (strain 12822 / ATCC BAA-587 / NCTC 13253): mutM, Formamidopyrimidine-DNA glycosylase (Q7W185; by sequence model)
- Bordetella pertussis (strain Tohama I / ATCC BAA-589 / NCTC 13251): mutM, Formamidopyrimidine-DNA glycosylase (Q7VUG7; by sequence model)
- Bordetella petrii (strain ATCC BAA-461 / DSM 12804 / CCUG 43448 / CIP 107267 / Se-1111R): mutM, Formamidopyrimidine-DNA glycosylase (A9I6Y3; by sequence model)
- Bos taurus (Bovine): POLB, DNA polymerase beta (Q27958; by similarity); NTHL1, Endonuclease III-like protein 1 (Q2KID2; by sequence model); NEIL3, Endonuclease 8-like 3 (Q3MHN7; by sequence model); RPS3, Small ribosomal subunit protein uS3 (Q3T169; by similarity); NEIL2, Endonuclease 8-like 2 (Q6IE77; by sequence model)
- Bradyrhizobium diazoefficiens (strain JCM 10833 / BCRC 13528 / IAM 13628 / NBRC 14792 / USDA 110): mutM, Formamidopyrimidine-DNA glycosylase (Q89WC9; by sequence model)
- Bradyrhizobium sp. (strain BTAi1 / ATCC BAA-1182): mutM, Formamidopyrimidine-DNA glycosylase (A5E887; by sequence model)
- Bradyrhizobium sp. (strain ORS 278): mutM, Formamidopyrimidine-DNA glycosylase (A4YJG9; by sequence model)
- Brevibacillus brevis (strain 47 / JCM 6285 / NBRC 100599): mutM, Formamidopyrimidine-DNA glycosylase (C0Z7Z0; by sequence model)
- Brucella abortus (strain 2308): mutM, Formamidopyrimidine-DNA glycosylase (Q2YQP8; by sequence model)
- Brucella abortus (strain S19): mutM, Formamidopyrimidine-DNA glycosylase (B2S9T2; by sequence model)
- Brucella abortus biovar 1 (strain 9-941): mutM, Formamidopyrimidine-DNA glycosylase (Q57A83; by sequence model)
- Brucella canis (strain ATCC 23365 / NCTC 10854 / RM-666): mutM, Formamidopyrimidine-DNA glycosylase (A9MAB2; by sequence model)
- Brucella melitensis biotype 1 (strain ATCC 23456 / CCUG 17765 / NCTC 10094 / 16M): mutM, Formamidopyrimidine-DNA glycosylase (Q8YED2; by sequence model)
- Brucella melitensis biotype 2 (strain ATCC 23457): mutM, Formamidopyrimidine-DNA glycosylase (C0RG65; by sequence model)
- Brucella ovis (strain ATCC 25840 / 63/290 / NCTC 10512): mutM, Formamidopyrimidine-DNA glycosylase (A5VTD0; by sequence model)
- Brucella suis biovar 1 (strain 1330): mutM, Formamidopyrimidine-DNA glycosylase (Q8FXR6; by sequence model)
- Buchnera aphidicola subsp. Acyrthosiphon pisum (strain APS) (Acyrthosiphon pisum symbiotic bacterium): nth, Endonuclease III (P57219; by sequence model)
- Buchnera aphidicola subsp. Baizongia pistaciae (strain Bp): nth, Endonuclease III (Q89AW4; by sequence model)
- Buchnera aphidicola subsp. Schizaphis graminum (strain Sg): nth, Endonuclease III (Q8KA16; by sequence model)
- Burkholderia ambifaria (strain MC40-6): mutM, Formamidopyrimidine-DNA glycosylase (B1YN48; by sequence model)
- Burkholderia cenocepacia (strain ATCC BAA-245 / DSM 16553 / LMG 16656 / NCTC 13227 / J2315 / CF5610) (Burkholderia cepacia (strain J2315)): mutM, Formamidopyrimidine-DNA glycosylase (B4EAR7; by sequence model)
- Burkholderia cenocepacia (strain HI2424): mutM, Formamidopyrimidine-DNA glycosylase (A0KAM1; by sequence model)
- Burkholderia lata (strain ATCC 17760 / DSM 23089 / LMG 22485 / NCIMB 9086 / R18194 / 383): mutM, Formamidopyrimidine-DNA glycosylase (Q39CU4; by sequence model)
- Burkholderia mallei (strain ATCC 23344): mutM, Formamidopyrimidine-DNA glycosylase (Q62FC7; by sequence model)
- Burkholderia mallei (strain NCTC 10229): mutM, Formamidopyrimidine-DNA glycosylase (A2S6C0; by sequence model)
- Burkholderia mallei (strain SAVP1): mutM, Formamidopyrimidine-DNA glycosylase (A1UZN2; by sequence model)
- Burkholderia multivorans (strain ATCC 17616 / 249): mutM, Formamidopyrimidine-DNA glycosylase (A9AEZ2; by sequence model)
- Burkholderia orbicola (strain AU 1054): mutM, Formamidopyrimidine-DNA glycosylase (Q1BTH0; by sequence model)
- Burkholderia pseudomallei (strain 1106a): mutM, Formamidopyrimidine-DNA glycosylase (A3NRA1; by sequence model)
- Burkholderia pseudomallei (strain 1710b): mutM, Formamidopyrimidine-DNA glycosylase (Q3JW82; by sequence model)
- Burkholderia pseudomallei (strain 668): mutM, Formamidopyrimidine-DNA glycosylase (A3N5K5; by sequence model)
- Burkholderia pseudomallei (strain K96243): mutM, Formamidopyrimidine-DNA glycosylase (Q63XL4; by sequence model)
- Burkholderia thailandensis (strain ATCC 700388 / DSM 13276 / CCUG 48851 / CIP 106301 / E264): mutM, Formamidopyrimidine-DNA glycosylase (Q2T1B3; by sequence model)
- Burkholderia vietnamiensis (strain G4 / LMG 22486) (Burkholderia cepacia (strain R1808)): mutM, Formamidopyrimidine-DNA glycosylase (A4JHZ1; by sequence model)
- Caenorhabditis elegans: nth-1, Endonuclease III homolog (P54137; by sequence model)
- Canis lupus familiaris (Dog) (Canis familiaris): RPS3, Small ribosomal subunit protein uS3 (E2RH47; by similarity)
- Carboxydothermus hydrogenoformans (strain ATCC BAA-161 / DSM 6008 / Z-2901): mutM, Formamidopyrimidine-DNA glycosylase (Q3ABL4; by sequence model)
- Caulobacter sp. (strain K31): mutM, Formamidopyrimidine-DNA glycosylase (B0T7D1; by sequence model)
- Caulobacter vibrioides (strain ATCC 19089 / CIP 103742 / CB 15) (Caulobacter crescentus): mutM, Formamidopyrimidine-DNA glycosylase (Q9A259; by sequence model)
- Caulobacter vibrioides (strain NA1000 / CB15N) (Caulobacter crescentus): mutM, Formamidopyrimidine-DNA glycosylase (B8GVY4; by sequence model)
- Cellvibrio japonicus (strain Ueda107) (Pseudomonas fluorescens subsp. cellulosa): mutM, Formamidopyrimidine-DNA glycosylase (B3PG51; by sequence model)
- Cereibacter sphaeroides (strain ATCC 17023 / DSM 158 / JCM 6121 / CCUG 31486 / LMG 2827 / NBRC 12203 / NCIMB 8253 / ATH 2.4.1.) (Rhodobacter sphaeroides): mutM, Formamidopyrimidine-DNA glycosylase (Q3IY64; by sequence model)
- Cereibacter sphaeroides (strain ATCC 17025 / ATH 2.4.3) (Rhodobacter sphaeroides): mutM, Formamidopyrimidine-DNA glycosylase (A4WVR6; by sequence model)
- Cereibacter sphaeroides (strain ATCC 17029 / ATH 2.4.9) (Rhodobacter sphaeroides): mutM, Formamidopyrimidine-DNA glycosylase (A3PFL2; by sequence model)
- Cereibacter sphaeroides (strain KD131 / KCTC 12085) (Rhodobacter sphaeroides): mutM, Formamidopyrimidine-DNA glycosylase (B9KQJ9; by sequence model)
- Chelativorans sp. (strain BNC1): mutM, Formamidopyrimidine-DNA glycosylase (Q11AV8; by sequence model)
- Chloroflexus aggregans (strain MD-66 / DSM 9485): mutM, Formamidopyrimidine-DNA glycosylase (B8G9X1; by sequence model)
- Chloroflexus aurantiacus (strain ATCC 29366 / DSM 635 / J-10-fl): mutM, Formamidopyrimidine-DNA glycosylase (A9WDC2; by sequence model)
- Chromobacterium violaceum (strain ATCC 12472 / DSM 30191 / JCM 1249 / CCUG 213 / NBRC 12614 / NCIMB 9131 / NCTC 9757 / MK): mutM, Formamidopyrimidine-DNA glycosylase (Q7NQS5; by sequence model)
- Citrobacter koseri (strain ATCC BAA-895 / CDC 4225-83 / SGSC4696): nei, Endonuclease 8 (A8AJA5; by sequence model); mutM, Formamidopyrimidine-DNA glycosylase (A8ARM2; by sequence model)
- Colwellia psychrerythraea (strain 34H / ATCC BAA-681) (Vibrio psychroerythus): mutM, Formamidopyrimidine-DNA glycosylase (Q48AD4; by sequence model)
- Corynebacterium aurimucosum (strain ATCC 700975 / DSM 44827 / CIP 107346 / CN-1) (Corynebacterium nigricans): mutM, Formamidopyrimidine-DNA glycosylase (C3PH91; by sequence model)
- Corynebacterium diphtheriae (strain ATCC 700971 / NCTC 13129 / Biotype gravis): mutM, Formamidopyrimidine-DNA glycosylase (Q6NGH4; by sequence model)
- Corynebacterium efficiens (strain DSM 44549 / YS-314 / AJ 12310 / JCM 11189 / NBRC 100395): mutM, Formamidopyrimidine-DNA glycosylase (Q8FP17; by sequence model)
- Corynebacterium glutamicum (strain ATCC 13032 / DSM 20300 / JCM 1318 / BCRC 11384 / CCUG 27702 / LMG 3730 / NBRC 12168 / NCIMB 10025 / NRRL B-2784 / 534): mutM, Formamidopyrimidine-DNA glycosylase (Q8NNV7; by sequence model)
- Corynebacterium glutamicum (strain R): mutM, Formamidopyrimidine-DNA glycosylase (A4QFD9; by sequence model)
- Corynebacterium jeikeium (strain K411): mutM, Formamidopyrimidine-DNA glycosylase (Q4JUY8; by sequence model)
- Corynebacterium urealyticum (strain ATCC 43042 / DSM 7109): mutM, Formamidopyrimidine-DNA glycosylase (B1VG60; by sequence model)
- Crocosphaera subtropica (strain ATCC 51142 / BH68) (Cyanothece sp. (strain ATCC 51142)): mutM, Formamidopyrimidine-DNA glycosylase (B1WTF7; by sequence model)
- Cronobacter sakazakii (strain ATCC BAA-894) (Enterobacter sakazakii): mutM, Formamidopyrimidine-DNA glycosylase (A7MQ97; by sequence model); nei, Endonuclease 8 (A7MQW6; by sequence model)
- Cupriavidus metallidurans (strain ATCC 43123 / DSM 2839 / NBRC 102507 / CH34) (Ralstonia metallidurans): mutM, Formamidopyrimidine-DNA glycosylase (Q1LRP7; by sequence model)
- Cupriavidus necator (strain ATCC 17699 / DSM 428 / KCTC 22496 / NCIMB 10442 / H16 / Stanier 337) (Ralstonia eutropha): mutM, Formamidopyrimidine-DNA glycosylase (Q0KEP4; by sequence model)
- Cupriavidus pinatubonensis (strain JMP 134 / LMG 1197) (Cupriavidus necator (strain JMP 134)): mutM, Formamidopyrimidine-DNA glycosylase (Q476F5; by sequence model)
- Cupriavidus taiwanensis (strain DSM 17343 / BCRC 17206 / CCUG 44338 / CIP 107171 / LMG 19424 / R1) (Ralstonia taiwanensis (strain LMG 19424)): mutM, Formamidopyrimidine-DNA glycosylase (B2AGU2; by sequence model)
- Cytobacillus firmus (Bacillus firmus): mutM, Formamidopyrimidine-DNA glycosylase (P19210)
- Danio rerio (Zebrafish) (Brachydanio rerio): polb, DNA polymerase beta (Q6DRD3; by similarity)
- Dechloromonas aromatica (strain RCB): mutM, Formamidopyrimidine-DNA glycosylase (Q479M6; by sequence model)
- Deinococcus radiodurans (strain ATCC 13939 / DSM 20539 / JCM 16871 / CCUG 27074 / LMG 4051 / NBRC 15346 / NCIMB 9279 / VKM B-1422 / R1): mutM, Formamidopyrimidine-DNA glycosylase (Q9RX22)
- Desulfitobacterium hafniense (strain DSM 10664 / DCB-2): mutM, Formamidopyrimidine-DNA glycosylase (B8FU83; by sequence model)
- Desulfitobacterium hafniense (strain Y51): mutM, Formamidopyrimidine-DNA glycosylase (Q24XW2; by sequence model)
- Desulforamulus reducens (strain ATCC BAA-1160 / DSM 100696 / MI-1) (Desulfotomaculum reducens): mutM, Formamidopyrimidine-DNA glycosylase (A4J4X3; by sequence model)
- Desulfotalea psychrophila (strain LSv54 / DSM 12343): mutM, Formamidopyrimidine-DNA glycosylase (Q6APT2; by sequence model)
- Dichelobacter nodosus (strain VCS1703A): mutM, Formamidopyrimidine-DNA glycosylase (A5EXK6; by sequence model)
- Dinoroseobacter shibae (strain DSM 16493 / NCIMB 14021 / DFL 12): mutM, Formamidopyrimidine-DNA glycosylase (A8LNK8; by sequence model)
- Drosophila melanogaster (Fruit fly): Ogg1, N-glycosylase/DNA lyase (Q9V3I8)
- Ectopseudomonas mendocina (strain ymp) (Pseudomonas mendocina): mutM, Formamidopyrimidine-DNA glycosylase (A4Y028; by sequence model)
- Edwardsiella ictaluri (strain 93-146): mutM, Formamidopyrimidine-DNA glycosylase (C5B9D8; by sequence model)
- Encephalitozoon cuniculi (strain GB-M1) (Microsporidian parasite): NTH1, Endonuclease III homolog (Q8SRB8; by sequence model)
- Enterobacter sp. (strain 638): mutM, Formamidopyrimidine-DNA glycosylase (A4W514; by sequence model); nei, Endonuclease 8 (A4W871; by sequence model)
- Enterococcus faecalis (strain ATCC 700802 / V583): mutM, Formamidopyrimidine-DNA glycosylase (Q837G3; by sequence model)
- Erwinia tasmaniensis (strain DSM 17950 / CFBP 7177 / CIP 109463 / NCPPB 4357 / Et1/99): mutM, Formamidopyrimidine-DNA glycosylase (B2VF70; by sequence model)
- Erythrobacter litoralis (strain HTCC2594): mutM, Formamidopyrimidine-DNA glycosylase (Q2N7Y8; by sequence model)
- Escherichia coli (strain 55989 / EAEC): mutM, Formamidopyrimidine-DNA glycosylase (B7L758; by sequence model); nei, Endonuclease 8 (B7LAC0; by sequence model)
- Escherichia coli (strain ATCC 8739 / DSM 1576 / NBRC 3972 / NCIMB 8545 / WDCM 00012 / Crooks): nei, Endonuclease 8 (B1IY15; by sequence model); mutM, Formamidopyrimidine-DNA glycosylase (B1IZF8; by sequence model)
- Escherichia coli (strain K12 / DH10B): nei, Endonuclease 8 (B1X6P5; by sequence model); mutM, Formamidopyrimidine-DNA glycosylase (B1X969; by sequence model)
- Escherichia coli (strain K12 / MC4100 / BW2952): nei, Endonuclease 8 (C4ZWI9; by sequence model); mutM, Formamidopyrimidine-DNA glycosylase (C4ZXM7; by sequence model)
- Escherichia coli (strain SE11): mutM, Formamidopyrimidine-DNA glycosylase (B6I3L2; by sequence model); nei, Endonuclease 8 (B6I7Y5; by sequence model)
- Escherichia coli (strain SMS-3-5 / SECEC): mutM, Formamidopyrimidine-DNA glycosylase (B1LK72; by sequence model); nei, Endonuclease 8 (B1LLF1; by sequence model)
- Escherichia coli (strain UTI89 / UPEC): mutM, Formamidopyrimidine-DNA glycosylase (Q1R4V8; by sequence model); nei, Endonuclease 8 (Q1REK9; by sequence model)
- Escherichia coli O127:H6 (strain E2348/69 / EPEC): mutM, Formamidopyrimidine-DNA glycosylase (B7ULJ0; by sequence model); nei, Endonuclease 8 (B7ULJ5; by sequence model)
- Escherichia coli O139:H28 (strain E24377A / ETEC): nei, Endonuclease 8 (A7ZJ95; by sequence model); mutM, Formamidopyrimidine-DNA glycosylase (A7ZTI6; by sequence model)
- Escherichia coli O157:H7: mutM, Formamidopyrimidine-DNA glycosylase (P64148; by sequence model); nei, Endonuclease 8 (Q8X9C6; by sequence model)
- Escherichia coli O157:H7 (strain EC4115 / EHEC): mutM, Formamidopyrimidine-DNA glycosylase (B5YWD3; by sequence model)
- Escherichia coli O17:K52:H18 (strain UMN026 / ExPEC): nei, Endonuclease 8 (B7N9V3; by sequence model); mutM, Formamidopyrimidine-DNA glycosylase (B7NET9; by sequence model)
- Escherichia coli O1:K1 / APEC: nei, Endonuclease 8 (A1A8X0; by sequence model); mutM, Formamidopyrimidine-DNA glycosylase (A1AHG8; by sequence model)
- Escherichia coli O45:K1 (strain S88 / ExPEC): mutM, Formamidopyrimidine-DNA glycosylase (B7MFJ6; by sequence model); nei, Endonuclease 8 (B7MFX3; by sequence model)
- Escherichia coli O6:H1 (strain CFT073 / ATCC 700928 / UPEC): nth, Endonuclease III (P0AB84; by sequence model); mutM, Formamidopyrimidine-DNA glycosylase (Q8FC87; by sequence model); nei, Endonuclease 8 (Q8FJU5; by sequence model)
- Escherichia coli O6:K15:H31 (strain 536 / UPEC): mutM, Formamidopyrimidine-DNA glycosylase (Q0TBH4; by sequence model); nei, Endonuclease 8 (Q0TJX8; by sequence model)
- Escherichia coli O7:K1 (strain IAI39 / ExPEC): nei, Endonuclease 8 (B7NMR0; by sequence model); mutM, Formamidopyrimidine-DNA glycosylase (B7NPE1; by sequence model)
- Escherichia coli O8 (strain IAI1): mutM, Formamidopyrimidine-DNA glycosylase (B7M4B9; by sequence model); nei, Endonuclease 8 (B7M5M8; by sequence model)
- Escherichia coli O81 (strain ED1a): nei, Endonuclease 8 (B7MPL0; by sequence model); mutM, Formamidopyrimidine-DNA glycosylase (B7N2X1; by sequence model)
- Escherichia coli O9:H4 (strain HS): nei, Endonuclease 8 (A7ZXX5; by sequence model); mutM, Formamidopyrimidine-DNA glycosylase (A8A697; by sequence model)
- Escherichia fergusonii (strain ATCC 35469 / DSM 13698 / CCUG 18766 / IAM 14443 / JCM 21226 / LMG 7866 / NBRC 102419 / NCTC 12128 / CDC 0568-73): mutM, Formamidopyrimidine-DNA glycosylase (B7LVJ6; by sequence model)
- Exiguobacterium artemiae (strain DSM 17290 / CCUG 55495 / CIP 109462 / JCM 13490 / 255-15) (Exiguobacterium sibiricum): mutM, Formamidopyrimidine-DNA glycosylase (B1YKA0; by sequence model)
- Exiguobacterium sp. (strain ATCC BAA-1283 / AT1b): mutM, Formamidopyrimidine-DNA glycosylase (C4L470; by sequence model)
- Francisella tularensis subsp. tularensis (strain SCHU S4 / Schu 4): mutM, Formamidopyrimidine-DNA glycosylase (Q5NGY3; by sequence model)
- Fusobacterium nucleatum subsp. nucleatum (strain ATCC 25586 / DSM 15643 / BCRC 10681 / CIP 101130 / JCM 8532 / KCTC 2640 / LMG 13131 / VPI 4355): ogg, 8-oxoguanine DNA glycosylase/AP lyase (Q8R689; by sequence model)
- Gallus gallus (Chicken): NTHL1, Endonuclease III-like protein 1 (A7M7B9; by sequence model); XRCC6, DNA repair protein Ku70 (O93257; physiological direction left-to-right; by similarity)
- Geobacillus kaustophilus (strain HTA426): mutM, Formamidopyrimidine-DNA glycosylase (Q5KWC3; by sequence model)
- Geobacter metallireducens (strain ATCC 53774 / DSM 7210 / GS-15): mutM, Formamidopyrimidine-DNA glycosylase (Q39WD1; by sequence model)
- Geobacter sulfurreducens (strain ATCC 51573 / DSM 12127 / PCA): mutM, Formamidopyrimidine-DNA glycosylase (Q74EG5; by sequence model)
- Geotalea daltonii (strain DSM 22248 / JCM 15807 / FRC-32) (Geobacter daltonii): mutM, Formamidopyrimidine-DNA glycosylase (B9M5V2; by sequence model)
- Geotalea uraniireducens (strain Rf4) (Geobacter uraniireducens): mutM, Formamidopyrimidine-DNA glycosylase (A5G7Q9; by sequence model)
- Gillisella ampelina (strain ATCC BAA-846 / DSM 112012 / S4) (Agrobacterium vitis): mutM, Formamidopyrimidine-DNA glycosylase (B9JZF5; by sequence model)
- Glaesserella parasuis serovar 5 (strain SH0165) (Haemophilus parasuis): mutM, Formamidopyrimidine-DNA glycosylase (B8F586; by sequence model)
- Gloeobacter violaceus (strain ATCC 29082 / PCC 7421): mutM, Formamidopyrimidine-DNA glycosylase (Q7NFW7; by sequence model)
- Gluconacetobacter diazotrophicus (strain ATCC 49037 / DSM 5601 / CCUG 37298 / CIP 103539 / LMG 7603 / PAl5): mutM, Formamidopyrimidine-DNA glycosylase (A9HI30; by sequence model)
- Gluconobacter oxydans (strain 621H) (Gluconobacter suboxydans): mutM, Formamidopyrimidine-DNA glycosylase (Q5FN17; by sequence model)
- Haemophilus ducreyi (strain 35000HP / ATCC 700724): mutM, Formamidopyrimidine-DNA glycosylase (Q7VN67; by sequence model)
- Haemophilus influenzae (strain 86-028NP): mutM, Formamidopyrimidine-DNA glycosylase (Q4QLW2; by sequence model)
- Haemophilus influenzae (strain ATCC 51907 / DSM 11121 / KW20 / Rd): nth, Endonuclease III (P44319; by sequence model); mutM, Formamidopyrimidine-DNA glycosylase (P44948)
- Haemophilus influenzae (strain PittEE): mutM, Formamidopyrimidine-DNA glycosylase (A5UDC3; by sequence model)
- Haemophilus influenzae (strain PittGG): mutM, Formamidopyrimidine-DNA glycosylase (A5UI87; by sequence model)
- Hahella chejuensis (strain KCTC 2396): mutM, Formamidopyrimidine-DNA glycosylase (Q2SPF3; by sequence model)
- Halalkalibacterium halodurans (strain ATCC BAA-125 / DSM 18197 / FERM 7344 / JCM 9153 / C-125) (Bacillus halodurans): mutM, Formamidopyrimidine-DNA glycosylase (Q9K855)
- Halorhodospira halophila (strain DSM 244 / SL1) (Ectothiorhodospira halophila (strain DSM 244 / SL1)): mutM, Formamidopyrimidine-DNA glycosylase (A1WZG2; by sequence model)
- Heliobacterium modesticaldum (strain ATCC 51547 / Ice1): mutM, Formamidopyrimidine-DNA glycosylase (B0TER7; by sequence model)
- Herminiimonas arsenicoxydans: mutM, Formamidopyrimidine-DNA glycosylase (A4G916; by sequence model)
- Herpetosiphon aurantiacus (strain ATCC 23779 / DSM 785 / 114-95): mutM, Formamidopyrimidine-DNA glycosylase (A9B0X2; by sequence model)
- Histophilus somni (strain 129Pt) (Haemophilus somnus): mutM, Formamidopyrimidine-DNA glycosylase (Q0I0X6; by sequence model)
- Histophilus somni (strain 2336) (Haemophilus somnus): mutM, Formamidopyrimidine-DNA glycosylase (B0UUX0; by sequence model)
- Hydrogenovibrio crunogenus (strain DSM 25203 / XCL-2) (Thiomicrospira crunogena): mutM, Formamidopyrimidine-DNA glycosylase (Q31EB2; by sequence model)
- Ictalurus punctatus (Channel catfish) (Silurus punctatus): rps3, Small ribosomal subunit protein uS3 (Q90YS2; by similarity)
- Idiomarina loihiensis (strain ATCC BAA-735 / DSM 15497 / L2-TR): mutM, Formamidopyrimidine-DNA glycosylase (Q5QZC1; by sequence model)
- Jannaschia sp. (strain CCS1): mutM, Formamidopyrimidine-DNA glycosylase (Q28JI5; by sequence model)
- Janthinobacterium sp. (strain Marseille) (Minibacterium massiliensis): mutM, Formamidopyrimidine-DNA glycosylase (A6T2R7; by sequence model)
- Kineococcus radiotolerans (strain ATCC BAA-149 / DSM 14245 / SRS30216): mutM, Formamidopyrimidine-DNA glycosylase (A6W7S6; by sequence model)
- Klebsiella pneumoniae subsp. pneumoniae (strain ATCC 700721 / MGH 78578): nei, Endonuclease 8 (A6T6E8; by sequence model); mutM, Formamidopyrimidine-DNA glycosylase (A6TFM6; by sequence model)
- Klebsiella variicola (strain 342) (Klebsiella pneumoniae): mutM, Formamidopyrimidine-DNA glycosylase (B5XTG8; by sequence model); nei, Endonuclease 8 (B5XZD9; by sequence model)
- Korarchaeum cryptofilum (strain OPF8): ogg, 8-oxoguanine DNA glycosylase/AP lyase (B1L640; by sequence model)
- Lactiplantibacillus plantarum (strain ATCC BAA-793 / NCIMB 8826 / WCFS1) (Lactobacillus plantarum): mutM, Formamidopyrimidine-DNA glycosylase (Q88WV4; by sequence model)
- Lactobacillus acidophilus (strain ATCC 700396 / NCK56 / N2 / NCFM): mutM, Formamidopyrimidine-DNA glycosylase (Q5FIV8; by sequence model)
- Lactobacillus delbrueckii subsp. bulgaricus (strain ATCC 11842 / DSM 20081 / BCRC 10696 / JCM 1002 / NBRC 13953 / NCIMB 11778 / NCTC 12712 / WDCM 00102 / Lb 14): mutM, Formamidopyrimidine-DNA glycosylase (Q1G9A3; by sequence model)
- Lactobacillus delbrueckii subsp. bulgaricus (strain ATCC BAA-365 / Lb-18): mutM, Formamidopyrimidine-DNA glycosylase (Q049F3; by sequence model)
- Lactobacillus gasseri (strain ATCC 33323 / DSM 20243 / BCRC 14619 / CIP 102991 / JCM 1131 / KCTC 3163 / NCIMB 11718 / NCTC 13722 / AM63): mutM, Formamidopyrimidine-DNA glycosylase (Q041U1; by sequence model)
- Lactobacillus helveticus (strain DPC 4571): mutM, Formamidopyrimidine-DNA glycosylase (A8YWE6; by sequence model)
- Lactobacillus johnsonii (strain CNCM I-12250 / La1 / NCC 533): mutM, Formamidopyrimidine-DNA glycosylase (Q74IB5; by sequence model)
- Lactococcus lactis subsp. cremoris (Streptococcus cremoris): mutM, Formamidopyrimidine-DNA glycosylase (P42371)
- Lactococcus lactis subsp. lactis (strain IL1403) (Streptococcus lactis): mutM, Formamidopyrimidine-DNA glycosylase (Q9CIK4)
- Laribacter hongkongensis (strain HLHK9): mutM, Formamidopyrimidine-DNA glycosylase (C1DBB4; by sequence model)
- Latilactobacillus sakei subsp. sakei (strain 23K) (Lactobacillus sakei subsp. sakei): mutM, Formamidopyrimidine-DNA glycosylase (Q38VS5; by sequence model)
- Legionella pneumophila (strain Lens): mutM, Formamidopyrimidine-DNA glycosylase (Q5WYY6; by sequence model)
- Legionella pneumophila (strain Paris): mutM, Formamidopyrimidine-DNA glycosylase (Q5X7I9; by sequence model)
- Legionella pneumophila subsp. pneumophila (strain Philadelphia 1 / ATCC 33152 / DSM 7513): mutM, Formamidopyrimidine-DNA glycosylase (Q5ZY18; by sequence model)
- Leifsonia xyli subsp. xyli (strain CTCB07): mutM, Formamidopyrimidine-DNA glycosylase (Q6AFJ3; by sequence model)
- Leptothrix cholodnii (strain ATCC 51168 / LMG 8142 / SP-6) (Leptothrix discophora (strain SP-6)): mutM, Formamidopyrimidine-DNA glycosylase (B1Y3P5; by sequence model)
- Ligilactobacillus salivarius (strain UCC118) (Lactobacillus salivarius): mutM, Formamidopyrimidine-DNA glycosylase (Q1WUN7; by sequence model)
- Listeria innocua serovar 6a (strain ATCC BAA-680 / CLIP 11262): mutM, Formamidopyrimidine-DNA glycosylase (Q92BF1; by sequence model)
- Listeria monocytogenes serotype 4b (strain F2365): mutM, Formamidopyrimidine-DNA glycosylase (Q71ZA3; by sequence model)
- Listeria monocytogenes serovar 1/2a (strain ATCC BAA-679 / EGD-e): mutM, Formamidopyrimidine-DNA glycosylase (Q8Y6W7; by sequence model)
- Magnetococcus marinus (strain ATCC BAA-1437 / JCM 17883 / MC-1): mutM, Formamidopyrimidine-DNA glycosylase (A0L837; by sequence model)
- Mannheimia succiniciproducens (strain KCTC 0769BP / MBEL55E): mutM, Formamidopyrimidine-DNA glycosylase (Q65R59; by sequence model)
- Maridesulfovibrio salexigens (strain ATCC 14822 / DSM 2638 / NCIMB 8403 / VKM B-1763) (Desulfovibrio salexigens): mutM, Formamidopyrimidine-DNA glycosylase (C6BUX8; by sequence model)
- Marinobacter nauticus (strain ATCC 700491 / DSM 11845 / VT8) (Marinobacter aquaeolei): mutM, Formamidopyrimidine-DNA glycosylase (A1U749; by sequence model)
- Marinomonas sp. (strain MWYL1): mutM, Formamidopyrimidine-DNA glycosylase (A6VSY6; by sequence model)
- Mesorhizobium japonicum (strain LMG 29417 / CECT 9101 / MAFF 303099) (Mesorhizobium loti (strain MAFF 303099)): mutM, Formamidopyrimidine-DNA glycosylase (Q98BG6)
- Metallosphaera sedula (strain ATCC 51363 / DSM 5348 / JCM 9185 / NBRC 15509 / TH2): ogg, 8-oxoguanine DNA glycosylase/AP lyase (A4YHC9; by sequence model)
- Methanococcus maripaludis (strain DSM 14266 / JCM 13030 / NBRC 101832 / S2 / LL): MMP0304, N-glycosylase/DNA lyase (Q6M0G7; by sequence model)
- Methanopyrus kandleri (strain AV19 / DSM 6324 / JCM 9639 / NBRC 100938): MK0541, N-glycosylase/DNA lyase (Q8TXW8; by sequence model)
- Methylobacillus flagellatus (strain ATCC 51484 / DSM 6875 / VKM B-1610 / KT): mutM, Formamidopyrimidine-DNA glycosylase (Q1H3I3; by sequence model)
- Methylobacterium nodulans (strain LMG 21967 / CNCM I-2342 / ORS 2060): mutM, Formamidopyrimidine-DNA glycosylase (B8IIZ9; by sequence model)
- Methylobacterium radiotolerans (strain ATCC 27329 / DSM 1819 / JCM 2831 / NBRC 15690 / NCIMB 10815 / 0-1): mutM, Formamidopyrimidine-DNA glycosylase (B1LWY6; by sequence model)
- Methylobacterium sp. (strain 4-46): mutM, Formamidopyrimidine-DNA glycosylase (B0UR68; by sequence model)
- Methylocella silvestris (strain DSM 15510 / CIP 108128 / LMG 27833 / NCIMB 13906 / BL2): mutM, Formamidopyrimidine-DNA glycosylase (B8EKR5; by sequence model)
- Methylococcus capsulatus (strain ATCC 33009 / NCIMB 11132 / Bath): mutM, Formamidopyrimidine-DNA glycosylase (Q602J1; by sequence model)
- Methylorubrum extorquens (strain CM4 / NCIMB 13688) (Methylobacterium extorquens): mutM, Formamidopyrimidine-DNA glycosylase (B7KN75; by sequence model)
- Methylorubrum extorquens (strain PA1) (Methylobacterium extorquens): mutM, Formamidopyrimidine-DNA glycosylase (A9W8R7; by sequence model)
- Methylorubrum populi (strain ATCC BAA-705 / NCIMB 13946 / BJ001) (Methylobacterium populi): mutM, Formamidopyrimidine-DNA glycosylase (B1ZGU8; by sequence model)
- Moorella thermoacetica (strain ATCC 39073 / JCM 9320): mutM, Formamidopyrimidine-DNA glycosylase (Q2RHE9; by sequence model)
